Candidate Homo sapiens genes, from OCR of the figure and alias matching: CYP27B1, VDR, TLR9, TLR7, TLR3, STAT1, STAT2, OAS1, IRF9
Candidate Mus musculus genes, from OCR of the figure and alias matching: Cyp27b1, Vdr, Tlr9, Tlr7, Tlr3, Stat1, Stat2, Irf9

Caption: (A) VitD3 can be found as inactive form 25(OH)2D2 (calcidiol), as active form 1,25(OH)2D3 (calcitriol), or be converted from inactive to active form within the cell by the action of CYP7B1. VitD3 interacts with the vitamin D receptor (VDR) present in the nuclei and associates then, with the nuclear receptor retinoid X receptor (RXR). Together, they act as transcription factors that will increase the expression of genes that have vitamin D response elements (VDRE) [,]. Genomic effects of VitD3 during DENV-2 infection include decreased expression of IL-6, TNF-α, RIG-I, TLR3, TLR7 and decreased production of reactive oxygen species (ROS). Since ROS can induce mitochondrial damage and then increase activation and expression of TLR9 [], VitD3 reduced TLR9 expression indirectly. (B) As a non-genomic effect, VitD3 can bind to VDR that is initially bound to STAT1 [], and indirectly enhance the activity of the JAK-STAT signaling pathway and IFN-I activity, thus increasing expression of PKR and OAS1.
Paper: Regulation of innate immune responses in macrophages differentiated in the presence of vitamin D and infected with dengue virus 2. Jorge Andrés Castillo, et al. PLoS Negl Trop Dis. 2021 Oct;15(10):e0009873. PMC8530315, F7
Pathway figure: VitD3 effects in D3-MDMs during DENV-2 infection
